NUTM2F (Homo sapiens): relations recorded in Comparative Toxicogenomics Database
This database curates links between chemicals and genes. Its gene-to-gene pairs are inferred by rule, often only because both genes are linked to the same chemical, so the cited papers may not show a direct effect.

NUTM2F is affected by CGP 52608 [PMID 28238834]; N(alpha)-methyl-L-tryptophan [PMID 31054353]; Resveratrol [PMID 23557933]; bisphenol A [PMID 22574217]; butanal [PMID 26079696]; tebuconazole [PMID 30458266].
NUTM2F is in a complex with RORA.